Pathway: IMP biosynthesis via salvage pathway
Organism: Methanocaldococcus vulcanius (strain ATCC 700851 / DSM 12094 / M7) (Methanococcus vulcanius)

Class: Purine metabolism

Sub-pathway: IMP from hypoxanthine
Step 1 of 1: Hypoxanthine/guanine phosphoribosyltransferase, gene hpt (Metvu_1072), UniProt C9RH78, EC 2.4.2.8
  IMP + diphosphate = hypoxanthine + 5-phospho-alpha-D-ribose 1-diphosphate [RHEA:17973]
  GMP + diphosphate = guanine + 5-phospho-alpha-D-ribose 1-diphosphate [RHEA:25424]
  Location: Cytoplasm
  Evidence for the pathway: by sequence model
